Pathway: phospholipid metabolism
Organism: Blochmanniella floridana

Class: Lipid metabolism

Member: Phosphate acyltransferase, gene plsX (Bfl407), UniProt Q7VR17, EC 2.3.1.274
  a fatty acyl-[ACP] + phosphate = an acyl phosphate + holo-[ACP] [RHEA:42292]
  Location: Cytoplasm
  Function: Catalyzes the reversible formation of acyl-phosphate (acyl-PO(4)) from acyl-[acyl-carrier-protein] (acyl-ACP). This enzyme utilizes acyl-ACP as fatty acyl donor, but not acyl-CoA.
  Evidence for the pathway: by sequence model
Member: Glycerol-3-phosphate acyltransferase, gene plsY (Bfl060), UniProt Q7VQQ8, EC 2.3.1.275
  an acyl phosphate + sn-glycerol 3-phosphate = a 1-acyl-sn-glycero-3-phosphate + phosphate [RHEA:34075]
  Location: Cell inner membrane; Multi-pass membrane protein
  Evidence for the pathway: by sequence model
